Reaction: Prostaglandin H2 <-> Prostaglandin I2 (SABIO-RK)

Homo sapiens: prostaglandin-I synthase (EC 5.3.99.4), PTGIS (Q16647). Source: Purification and characterization of recombinant human prostacyclin synthase (PMID 15115769).
  - Prostaglandin H2 => Prostaglandin I2; cofactor Heme; rate law Michaelis-Menten; recombinant; pH 7.4, 24 °C; Km(Prostaglandin H2) 3e-05 M, concentration(Prostaglandin H2) 0 to 5e-05 M, Vmax 0.00025 mol s^-1 g^-1
Homo sapiens: prostaglandin-I synthase (EC 5.3.99.4), PTGIS (Q16647). Source: Analysis of genetic polymorphism and biochemical characterization of a functionally decreased variant in prostacyclin synthase gene (CYP8A1) in humans (PMID 25623425).
  - Prostaglandin H2 => Prostaglandin I2; cofactor Heme; recombinant; pH 7.4, 23 °C; Vmax 3.297 ± 0.1227 g/(s g, Km(Prostaglandin H2) 9.55e-06 ± 1.47e-06 M, concentration(Prostaglandin H2) 1e-06 to 0.0002 M, concentration(unknown compound) 1e-08 mg/ml
  - Prostaglandin H2 => Prostaglandin I2; cofactor Heme